Reaction: 2 H2O + 2-Chloro-ATP <-> 2 Phosphate + 2-Chloro-AMP (SABIO-RK)

Bos taurus: apyrase (EC 3.6.1.5), ENTPD1 (O18956). Source: Hydrolysis of P2-purinoceptor agonists by a purified ectonucleotidase from the bovine aorta, the ATP-diphosphohydrolase (PMID 8630086).
  - 2-Chloro-ATP + H2O => 2-Chloro-AMP + Phosphate; tissue aorta; cofactor Ca2+; rate law Michaelis-Menten; pH 7.5, 37 °C; concentration(unknown compound) 5e-05 mg/ml, concentration(Ca2+) 0.008 M, Vmax 0.0003117 ± 1.667e-06 mol s^-1 g^-1, Km(2-Chloro-ATP) 1.29e-05 ± 4e-07 M, concentration(2-Chloro-ATP) 6e-06 to 0.0001 M